L-isoleucine biosynthesis in Erythrobacter litoralis (strain HTCC2594)

Class: Amino-acid biosynthesis

Sub-pathway: L-isoleucine from 2-oxobutanoate
Step 2 of 4: Ketol-acid reductoisomerase (NADP(+)), gene ilvC (ELI_05505), UniProt Q2NAU8, EC 1.1.1.86
  (2R)-2,3-dihydroxy-3-methylbutanoate + NADP(+) = (2S)-2-acetolactate + NADPH + H(+) [RHEA:22068]
  (2R,3R)-2,3-dihydroxy-3-methylpentanoate + NADP(+) = (S)-2-ethyl-2-hydroxy-3-oxobutanoate + NADPH + H(+) [RHEA:13493]
  Cofactors: Mg(2+)
  Function: Involved in the biosynthesis of branched-chain amino acids (BCAA). Catalyzes an alkyl-migration followed by a ketol-acid reduction of (S)-2-acetolactate (S2AL) to yield (R)-2,3-dihydroxy-isovalerate. In the isomerase reaction, S2AL is rearranged via a Mg-dependent methyl migration to produce 3-hydroxy-3-methyl-2-ketobutyrate (HMKB). In the reductase reaction, this 2-ketoacid undergoes a metal-dependent reduction by NADPH to yield (R)-2,3-dihydroxy-isovalerate.
  Evidence for the pathway: by sequence model
